BRD2: pathway-derived functional interactions
Reactome functional interaction network. Organism: Homo sapiens.

- BRD2 is acted on by [activation] KRAS.
- BRD2 is acted on by [expression control] GTF2B, JUN, JUND, MYC, NFKB1, NRF1, SMARCA4, TAF1, ZBTB7A, ZNF263.
- BRD2 is functionally linked, without direction, to [same complex, shared input] CBFB, CCND1, EP300, HDAC4, RUNX3.